New Advances in the Regulation of Leaf Senescence by Classical and Peptide Hormones
New Advances in the Regulation of Leaf Senescence by Classical and Peptide Hormones. Peixin Huang, et al. Front Plant Sci. 2022;13:923136. PMC9274171, F1

Regulation of leaf senescence by classical and peptide hormones. IPT and APT1 participate in CK biosynthesis and catabolism, respectively. AHK2/3/4, ARR2, and CDF6, signaling components of CK, delay leaf senescence. CWINV (cell-wall invertase) delays senescence via regulating sink-source relations. YUC6 delays leaf senescence by increasing auxin biosynthesis, while ARF2 and SAUR36/49 promote leaf senescence by transmitting auxin signal. ANT, a downstream component of ARF2, postpones senescence phenotype. DELLA proteins delay processes of GA-induced leaf senescence via inhibiting functions of various WRKYs. ACS is involved in ethylene biosynthesis. ETR1, one receptor of ethylene signaling pathway, is involved in ethylene-induced leaf senescence. Ethylene promotes leaf senescence through EIN2-EIN3-miR164-ORE1 pathway or several EIN2 downstream components, including NAP, ORS1, and ANAC019/047/055. SL accelerates leaf senescence via functions of MAX2/ORE9. NAP can elevate ABA biosynthesis via inducing AAO3 expression, and ABA-NAP-SAG113 pathway promotes leaf senescence. The receptors of ABA, PYLs and the downstream TFs, ABF2/3/4 and ABI5 all promote ABA-triggered leaf senescence. LOXs promote leaf senescence by increasing JA content under stress conditions. JA promotes senescence via signaling pathway relating to COI1, JAZs, and MYC2/3/4, with increased expression of SAGs and enhanced ROS. WHY1 and several WRKYs promote SA content through elevating expression of SID2, a key synthase for SA biosynthesis. S3H and S5H catalyze SA to decline activated form of SA. SA promotes leaf senescence dependent on NPR1 and PAD4, associated with ROS. Peptide hormones including CLE42/41/44, CLE14, and PSK delay leaf senescence. CLE42/41/44 function redundantly to delay senescence via antagonizing with ethylene pathway. CLE14 is induced by high salinity and drought stresses and reduces ROS level via transcriptional activation of JUB1, a NAC TF. PSK may be perceived by its receptor PSKRs to contribute to ROS scavenging. In addition, GA, ethylene, SL, and ABA are also associated with regulation of a series of SAGs expression. DET2 contributes to BR biosynthesis and BAT1 inactivates BR. BR accelerates leaf senescence through signaling transduction involving positive regulators, BRI1 and BES1. Hormones including ethylene, SL, ABA, JA, and SA play significant roles in integrating environmental signals into the regulation of leaf senescence. Hormones presented in green ellipses including CK, auxin, GA, and mentioned peptides delay leaf senescence, whereas ethylene, SL, ABA, JA, SA, and BR in orange ellipses promote leaf senescence, according to phenotypic changes caused by exogenous application. SAGs, senescence-associated genes; ROS, reactive oxygen species.

Possible Homo sapiens genes, matched automatically to the figure's text: HK3, HK2, NPR1
